Cholesterol biosynthesis 1 (Bloch pathway) in Haemonchus contortus
Subsystem of Haecon_GEMv05, a genome-scale metabolic model of Haemonchus contortus. It holds 10 reactions and 5 genes.

reaction | equation | compartment | EC | gene rule | PMID
ATP:(R)-mevalonate 5-phosphotransferase | (R)-mevalonate + ATP → (R)-5-phosphomevalonate + ADP + H+ | cytosol | 2.7.1.36 | V3C99_001163 | 1377680, 14730012, 11108725, 11111075, 12121718, 17180682, 7904598
ATP:(R)-5-phosphomevalonate phosphotransferase | (R)-5-diphosphomevalonate + ADP ⇌ (R)-5-phosphomevalonate + ATP | cytosol | 2.7.4.2 | V3C99_016290 | 16519518, 14729858, 10191291, 11108725, 12121718, 17180682, 8663599
isopentenyl-diphosphate Delta3-Delta2-isomerase | isopentenyl-pPP → dimethylallyl-PP | cytosol | 5.3.3.2 | V3C99_001032 | 8806705, 11108725, 12121718, 17180682
14-demethyllanosterol,ferrocytochrome-b5:oxygen oxidoreductase (hydroxylating) | 14-demethyllanosterol + H+ + NADPH + O2 → 4alpha-hydroxymethyl-4beta-methyl-5alpha-cholesta-8,24-dien-3beta-ol + H2O + NADP+ | cytosol | 1.14.13.72 | V3C99_008506 | -
MAR01493 | 4alpha-hydroxymethyl-4beta-methyl-5alpha-cholesta-8,24-dien-3beta-ol + H+ + NADPH + O2 → 4alpha-formyl-4beta-methyl-5alpha-cholesta-8,24-dien-3beta-ol + 2 H2O + NADP+ | cytosol | 1.14.13.72 | V3C99_008506 | -
MAR01494 | 4alpha-formyl-4beta-methyl-5alpha-cholesta-8,24-dien-3beta-ol + H+ + NADPH + O2 → 4alpha-carboxy-4beta-methyl-5alpha-cholesta-8,24-dien-3beta-ol + H2O + NADP+ | cytosol | 1.14.13.72 | V3C99_008506 | -
MAR01502 | 4alpha-methylzymosterol + H+ + NADPH + O2 → 4alpha-hydroxymethyl-5alpha-cholesta-8,24-dien-3beta-ol + H2O + NADP+ | cytosol | 1.14.13.72 | V3C99_008506 | -
MAR01503 | 4alpha-hydroxymethyl-5alpha-cholesta-8,24-dien-3beta-ol + H+ + NADPH + O2 → 4alpha-formyl-5alpha-cholesta-8,24-dien-3beta-ol + 2 H2O + NADP+ | cytosol | 1.14.13.72 | V3C99_008506 | -
MAR01504 | 4alpha-formyl-5alpha-cholesta-8,24-dien-3beta-ol + H+ + NADPH + O2 → 4alpha-carboxy-5alpha-cholesta-8,24-dien-3beta-ol + H2O + NADP+ | cytosol | 1.14.13.72 | V3C99_008506 | -
cholesterol:NADP+ Delta24-oxidoreductase | desmosterol + H+ + NADPH → cholesterol + NADP+ | cytosol | 1.3.1.72 | V3C99_011012 | 11519011, 15670717, 7946524, 9465114

Genes: V3C99_001163, V3C99_016290, V3C99_001032, V3C99_008506, V3C99_011012